NLRP3 inflammasome activity, increased leads to Hyperinflammation
Key event relationship 2414, AOP-Wiki
Upstream event: NLRP3 inflammasome activity, increased
Downstream event: Hyperinflammation

Part of:
- SARS-CoV-2 infection leading to hyperinflammation (AOP 406)